avermectin
Homo sapiens, Comparative Toxicogenomics Database, MeSH C019264

Avermectin results in decreased phosphorylation of protein:
- AKT1, MAPK1, MAPK3, RPS6KA1, RPS6KA5 (PMID 33381906)

Avermectin results in decreased expression of protein:
- BCL2, CCND1, FOXO3 (PMID 33381906)

Avermectin results in increased expression of protein:
- ATF4, DDIT3 (PMID 33381906)

Effects on cell and tissue processes:
- avermectin results in increased cell death, in Neurons, Cell Line, Tumor (PMID 33381906)
- avermectin results in decreased cellular metabolic process, in Neurons, Cell Line, Tumor (PMID 33381906)
- avermectin results in decreased lactate dehydrogenase activity, in Neurons, Cell Line, Tumor (PMID 33381906)
